Caption: Changes in expression of genes involved in nitrogen assimilation and carbon metabolism. This diagram shows metabolic pathways and metabolites of the TCA and GS/glutamine oxoglutarate amidotransferase (GOGAT) cycle, glycolysis, gluconeogenesis, pentose phosphate pathway (OPP) and glycogen metabolism. These pathways were predicted from the KEGG database (www.genome.jp/kegg/pathway.html). NtcA target genes obtained from ChIP-seq analysis are shown for −N (green square) or NH4 (red square) treatments. Genes encoding metabolic enzymes are shown below; narB, nitrate reductase; nirA, nitrite reductase, gifA, GS-inactivating factor; gifB, GS-inactivating factor; glnA, GS type I; glnN, GS type III; gltD, glutamate synthase small subunit; gltB, GOGAT; glsF, ferredoxin-dependent glutamate synthase, gdhA, glutamate dehydrogenase; icd, isocitrate dehydrogenase; acnB, aconitate hydratase; citH, malate dehydrogenase; gltA, citrate synthase; odhB, pyruvate dehydrogenase; pyk1–2, pyruvate kinase; eno, enolase; ppc, phosphoenolpyruvate (PEP) carboxylase; gpmB, phosphoglycerate mutase; pgk phosphoglycerate kinase; gap1, glyceraldehyde-3-phosphate dehydrogenase (catabolic reaction); gap2, glyceraldehyde-3-phosphate dehydrogenase (anabolic reaction); tpi, glycogen isoamylase; cbbA, fructose-bisphosphate aldolase; fbp, fructose-1,6-bisphosphatase; pgl, 6-phosphogluconolactonase; pgm, phosphoglucomutase; glgC glucose-1-phosphate adenylyltransferase; glgP, glycogen phosphorylase; glgX, glycogen isoamylase; glgA, glycogen synthase; glgB, 1,4-alpha-glucan branching enzyme; zwf, glucose-6-phosphate dehydrogenase; gnd, 6-phosphogluconate dehydrogenase; tktA, transketolase; rpiA or B, ribose-5-phosphate isomerase; rpe, pentose-5-phosphate-3-epimerase; prk, phosphoribulokinase; rbcL, ribulose bisphosphate carboxylase large subunit; rbcS, ribulose bisphosphate carboxylase small subunit.
Paper: Identification of the direct regulon of NtcA during early acclimation to nitrogen starvation in the cyanobacterium Synechocystis sp. PCC 6803. Joaquín Giner-Lamia, et al. Nucleic Acids Res. 2017 Nov 16;45(20):11800-11820. PMC5714215, F3
Pathway figure: Changes in expression of genes involved in nitrogen assimilation and carbon metabolism
